# (GlcNAc)5 (LFuc)1 (Man)3
KEGG glycan G00452

[Properties]
Mass: 1666.6
Composition: (GlcNAc)5 (LFuc)1 (Man)3

[Cross-references]
CCSD
:
6771
6772
6773
6774
6775
6776
6777
6778
6779
6780
6781
6782
6797
7170
18562
20977
23249
23792
25337
31484
32289
33748
37128
37714
41962
45066
46858
47641
GlyTouCan:
G60956VN
JCGGDB:
JCGG-STR008080

[References]
Hoffmann A et al. 'Brain-type' N-glycosylation of asialo-transferrin from human cerebrospinal fluid. FEBS Lett 359:164-8 (1995) PMID:7867791
